Pathway figure: AKT1 regulating cuproptosis in TNBC tumorigenesis
Paper: AKT1 Phosphorylates FDX1 to Promote Cuproptosis Resistance in Triple‐Negative Breast Cancer. Zicheng Sun, et al. Adv Sci (Weinh). 2025 May;12(17). PMC12061301, F7
Possible Homo sapiens genes, matched automatically to the figure's text: PDK1, FDX1, DLAT

Caption: Model of AKT1 regulating cuproptosis in TNBC tumorigenesis. Schematic illustration of AKT1 role in regulating cuproptosis. Copper activates AKT signaling pathway, which inhibits cuproptosis by directly phosphorylating ferredoxin‐1 (FDX1), a key regulator of cuproptosis. AKT‐mediated FDX1 phosphorylation not only abrogates FDX1‐induced cuproptosis and aerobic respiration, but also promotes glycolysis. Consequently, combination of the AKT inhibitor MK2206 and the copper ionophore elesclomol synergistically induces cuproptosis and inhibits glycolysis, suggesting a feasible and effective therapeutic strategy for TNBC
